Type: small molecule
Organism: Homo sapiens

Curated causal relations that act on it:
- GALT (Galactose-1-phosphate uridylyltransferase) up-regulates the quantity of [this small molecule] by chemical modification.
  Evidence (PMID 2011574; Homo sapiens): Cytosolic galactose-1-phosphate uridylyltransferase (GALT) catalyzes the reaction of alpha-D-galactose 1-phosphate and UDP glucose to form D-glucose 1-phosphate and UDP galactose
- alpha-D-galactose 1-phosphate (small molecule) up-regulates the activity of [this small molecule] as its precursor.
  Evidence (PMID 2011574; Homo sapiens): Cytosolic galactose-1-phosphate uridylyltransferase (GALT) catalyzes the reaction of alpha-D-galactose 1-phosphate and UDP glucose to form D-glucose 1-phosphate and UDP galactose
- GALE (UDP-glucose 4-epimerase) down-regulates the quantity of [this small molecule] by chemical modification.
  Evidence (PMID 15175331; Homo sapiens): UDP-galactose 4'-epimerase (GALE) interconverts UDP-galactose and UDP-glucose in the final step of the Leloir pathway.

Regulated entity: UDP-alpha-D-galactose(2-)
Identifier: CHEBI:66914